Possible Homo sapiens genes, matched automatically to the figure's text: CXCL10, CXCL3, CXCL2, CXCL14, CXCL9, CXCL8, CXCL13, PF4, CXCL12, CXCL1, C3, CXCL11, CXCL6, CXCL5, PPBP

Caption: Proposed mechanism of AP complement activation and order of events in elastase-induced AAA disease. (1) Elastase perfusion unmasks hidden neoepitopes (newly exposed self-antigens) that are recognized by IgG antibody, providing a platform for properdin-stabilized AP C3 convertase (C3bBbP) assembly. (2) Complement activation leads to the release of anaphylatoxins (C3a and C5a. (3) These molecules attract immune cells called neutrophils. (4) Activated neutrophils release chemicals that attract other inflammatory immune cells, including monocytes and macrophages. (5) Macrophages release proteases and other inflammatory mediators that cause structural damage (weakening of the aortic wall) and eventual aneurysmal changes characteristic of AAA.
Paper: Antibody directs properdin-dependent activation of the complement alternative pathway in a mouse model of abdominal aortic aneurysm. Hui-fang Zhou, et al. Proc Natl Acad Sci U S A. 2012 Feb 14;109(7):E415-E422. PMC3289386, F1
Pathway figure: AP complement activation and order of events in elastase-induced AAA disease
